# COQ7 (coenzyme Q7, hydroxylase)

Organism: Homo sapiens
Source: CollecTRI2
Regulator class: other regulator or complex
Content: signed links from curated resources and from text mining of abstracts (ExTRI2); counts in brackets are statements of an increase or a decrease

Activated targets (1):
- GLS2 (glutaminase 2): GOA; PMID 25961505

Repressed targets (3):
- SOD2 (superoxide dismutase 2): GOA; PMID 25961505
- WWOX (WW domain containing oxidoreductase): GOA; PMID 25961505
- NFE2L2 (NFE2 like bZIP transcription factor 2): GOA; PMID 25961505
